Organism: Staphylococcus aureus (strain USA300)

Sub-pathway: UMP from uracil
Step 1 of 1: Uracil phosphoribosyltransferase, gene upp (SAUSA300_2066), UniProt Q2FF16, EC 2.4.2.9
  UMP + diphosphate = 5-phospho-alpha-D-ribose 1-diphosphate + uracil [RHEA:13017]
  Cofactors: Mg(2+)
  Regulation: Allosterically activated by GTP.
  Function: Catalyzes the conversion of uracil and 5-phospho-alpha-D-ribose 1-diphosphate (PRPP) to UMP and diphosphate.
  Evidence for the pathway: by sequence model

Sub-pathway: UMP from uridine
Step 1 of 1: Uridine kinase, gene udk (SAUSA300_1568), UniProt Q2FGB5, EC 2.7.1.48
  uridine + ATP = UMP + ADP + H(+) [RHEA:16825]
  cytidine + ATP = CMP + ADP + H(+) [RHEA:24674]
  Location: Cytoplasm
  Evidence for the pathway: by sequence model

Pathway: UMP biosynthesis via salvage pathway (pyrimidine metabolism) in Staphylococcus aureus (strain USA300).
